EC 2.4.1.225: N-acetylglucosaminyl-proteoglycan 4-beta-glucuronosyltransferase

Reaction catalysed:
- 3-O-{alpha-D-GlcNAc-[(1->4)-beta-D-GlcA-(1->4)-alpha-D-GlcNAc](n)-(1->4)-beta-D-GlcA-(1->3)-beta-D-Gal-(1->3)-beta-D-Gal-(1->4)-beta-D-Xyl}-L-seryl-[protein] + UDP-alpha-D-glucuronate = 3-O-{[(1->4)-beta-D-GlcA-(1->4)-alpha-D-GlcNAc](n+1)-(1->4)-beta-D-GlcA-(1->3)-beta-D-Gal-(1->3)-beta-D-Gal-(1->4)-beta-D-Xyl}-L-seryl-[protein] + UDP + H(+)
Other names: heparan glucuronyltransferase II; N-acetylglucosaminylproteoglycan beta-1,4-glucuronyltransferase
Comments:
- Involved in the biosynthesis of heparin and heparan sulfate.
- Some forms of the human enzyme (particularly the enzyme complex encoded by the EXT1 and EXT2 genes) act as bifunctional glycosyltransferases, which also have the EC 2.4.1.244 activity required for the synthesis of the heparan sulfate disaccharide repeats.
Class: Transferases (EC 2.-.-.-) > Glycosyltransferases (EC 2.4.-.-) > Hexosyltransferases (EC 2.4.1.-)
Rhea reactions: 3-O-{alpha-D-GlcNAc-[(1->4)-beta-D-GlcA-(1->4)-alpha-D-GlcNAc](n)-(1->4)-beta-D-GlcA-(1->3)-beta-D-Gal-(1->3)-beta-D-Gal-(1->4)-beta-D-Xyl}-L-seryl-[protein] + UDP-alpha-D-glucuronate = 3-O-{[(1->4)-beta-D-GlcA-(1->4)-alpha-D-GlcNAc](n+1)-(1->4)-beta-D-GlcA-(1->3)-beta-D-Gal-(1->3)-beta-D-Gal-(1->4)-beta-D-Xyl}-L-seryl-[protein] + UDP + H(+) (RHEA:20908)
Cofactors recorded on its proteins: Mn(2+) (6)
Pathways recorded on its proteins:
- Protein modification; protein glycosylation (11)
- Glycan metabolism; heparan sulfate biosynthesis (3)

Swiss-Prot proteins (12 in 9 organisms):
- Bos taurus (Bovine): EXT1 (A5D7I4)
- Caenorhabditis elegans: rib-2 (O01705)
- Cricetulus griseus (Chinese hamster) (Cricetulus barabensis griseus): EXT1 (Q9JK82)
- Danio rerio (Zebrafish) (Brachydanio rerio): ext1a (Q5IGR8), ext1b (Q5IGR7), ext1c (Q5IGR6)
- Drosophila melanogaster (Fruit fly): ttv (Q9V730), sotv (Q9Y169)
- Homo sapiens (Human): EXT1 (Q16394)
- Mus musculus (Mouse): Ext1 (P97464)
- Papio anubis (Olive baboon): EXT1 (A9X1C8)
- Pongo abelii (Sumatran orangutan) (Pongo pygmaeus abelii): EXT1 (Q5RBC3)
